Signaling by ACTH mediated by MC1R receptor via G-alpha-s (activatory)_Melanogenesis (Human)
GO-CAM causal activity model. Organism: Homo sapiens.
Replace POMC with PRO_0000024969
Gene products: ADCY6, GNAS, MC1R, POMC

Activities:
1. receptor ligand activity, enabled by POMC [direct assay: PMID 8463333]
   input: MC1R [PMID 8463333]
   occurs in: extracellular region [PMID 8463333]
   part of: adenylate cyclase-activating G protein-coupled receptor signaling pathway (part of positive regulation of melanin biosynthetic process) [PMID 8463333]
   directly positively regulates (+) step 2 (MC1R corticotropin receptor activity) [direct assay: PMID 8463333]
2. corticotropin receptor activity, enabled by MC1R [direct assay: PMID 8463333]
   input: GNAS [PMID 8463333]
   occurs in: plasma membrane (part of melanocyte) [PMID 31097585]
   part of: adenylate cyclase-activating G protein-coupled receptor signaling pathway (part of positive regulation of melanin biosynthetic process) [PMID 8463333]
   directly positively regulates (+) step 3 (GNAS G protein activity) [direct assay: PMID 8463333]
3. G protein activity, enabled by GNAS [direct assay: PMID 17110384]
   occurs in: cytoplasmic side of plasma membrane [PMID 12135370]
   part of: adenylate cyclase-activating G protein-coupled receptor signaling pathway [PMID 17110384]
   directly positively regulates (+) step 4 (ADCY6 adenylate cyclase activity) [direct assay: PMID 17110384]
4. adenylate cyclase activity, enabled by ADCY6 [direct assay: PMID 17916776, PMID 23842570]
   output: 3',5'-cyclic AMP [PMID 17916776, PMID 23842570]
   part of: adenylate cyclase-activating G protein-coupled receptor signaling pathway [PMID 17110384]